Organism: Staphylococcus aureus subsp. aureus N315
Source: RegPrecise 3
Regulator type: Transcription factor
Regulation mode: repressor
Size: 16 genes in 6 operons
Method: comparative genomics reconstruction; positions are relative to the first gene's start codon

Regulated operons:
- rocD-argC-argJ-argB. Sites: ATATATTAATATTAAT at -51 (score 4.6); ATTAATATTAATTCTT at -47 (score 4.5); TTGTATAAATATAAAG at -27 (score 4.4). Genes: rocD (SA0179): ornithine aminotransferase; argC (SA0178): N-acetylglutamate gamma-semialdehyde dehydrogenase; argJ (SA0177): glutamate N-acetyltransferase; argB (SA0176): N-acetylglutamate 5-phosphotransferase.
- cudT. Sites: ATAAATAAATATTCGT at -288 (score 4.8); ACGTATAAATATTCTT at -267 (score 4.8); TTATATAAATATTCAA at -157 (score 4.6); TTGCATTATTATTAAA at -112 (score 4.2). Genes: cudT (SA2408): choline transporter.
- artPQ-artM. Sites: ATTGATAAAAATACAT at -220 (score 4.6); ATGTATTAATATGTAT at -181 (score 4.6); ATGTATAATTATGAAT at -171 (score 5.1); AATTATGAATATTAAT at -165 (score 4); ATGAATATTAATTAGG at -161 (score 4.1). Genes: artPQ (SA1675): Arginine ABC transporter, substrate-binding and permease protein; artM (SA1674): Arginine ABC transporter, ATP-binding protein.
- ahrC-recN. Sites: ATGTGTTAAAATAAAT at -47 (score 4.1); ATGTATAAATATTCGT at -33 (score 5.3). Genes: ahrC (SA1351): arginine repressor; recN (SA1350): DNA repair protein.
- argG-argH. Site: ATGAATAAATATGTAA at -97 (score 4.5). Genes: argG (SA0822): argininosuccinate synthase; argH (SA0821): argininosuccinate lyase.
- arcA-arcB-arcD-arcC-arcR. Site: ATGTATAAAAATCCAT at -142 (score 4.9). Genes: arcA (SA2428): arginine deiminase; arcB (SA2427): ornithine carbamoyltransferase; arcD (SA2426): arginine/ornithine antiporter; arcC (SA2425): carbamate kinase; arcR (SA2424): transcription regulator of arginine catabolism, Crp/Fnr family.

Regulon: ArgR regulon
Biological process: Arginine biosynthesis; Arginine degradation
Effector: Arginine
Regulator family: ArgR
Regulator locus tag: SA1351
Regulog: ArgR - Staphylococcaceae
